Characterised fungal biosynthetic genes: rugulosin A (FunBGCs)

Organism: Talaromyces sp. YE3016

Genes, in cluster order
- rugB (QZS37282.1; 338 aa, +): metallo-beta-lactamase-like thioesterase RugB

References: PMID 34432466